Curated chemical-gene interactions, Comparative Toxicogenomics Database
Organism: Rattus norvegicus

Interactions in context:
- the compound analog inhibits the reaction [Metribolone binds to AR protein] (PMID 3695475)
- the compound analog promotes the reaction [gamma-Aminobutyric Acid results in increased activity of [GABRA1 protein binds to GABRB2 protein binds to GABRG2 protein]] (PMID 18275132)
- GABRA1 protein mutant form results in decreased susceptibility to the compound analog (PMID 18275132)

Compound: Anthracenes (MeSH D000873)
